Curated chemical-gene interactions, Comparative Toxicogenomics Database
Organism: organism not stated

The compound results in increased expression of mRNA:
- TNF (PMID 1494579)

Interactions in context:
- the compound results in increased susceptibility to [KITLG protein modified form co-treated with plerixafor] (PMID 22418586)
- the compound affects the reaction [TJP1 protein binds to OCLN protein] (PMID 21122029)

Compound: Particulate Matter (MeSH D052638)
